A biochemical reaction

[Equation]
Phosphatidylglycerol + H2O <=> 1,2-Diacyl-sn-glycerol + sn-Glycerol 3-phosphate

[Compounds]
H2O (C00001, H2O)
sn-Glycerol 3-phosphate (C00093, C3H9O6P)
Phosphatidylglycerol (C00344, C8H13O10PR2)
1,2-Diacyl-sn-glycerol (C00641, C5H6O5R2)

[Substrate-product pairs]
Phosphatidylglycerol / 1,2-Diacyl-sn-glycerol (RC00017)
sn-Glycerol 3-phosphate / Phosphatidylglycerol (RC00425)

[Pathways]
Glycerophospholipid metabolism (map00564)

This reaction is phosphatidylglycerol cholinephosphohydrolase.
KEGG reaction R02027

[Enzymes]
phospholipase C (EC 3.1.4.3)
(EC 3.1.4.-)

[Orthologs]
phospholipase C (plc, K01114): Arabidopsis NPC1, NPC2, NPC4, NPC5, NPC6
phospholipase C / alpha-toxin (plc, cpa, K16619)
phosphatidylglycerol phospholipase C (PGC1, K18694): budding yeast PGC1

[Cross-references]
RHEA: 78970
